Proposed IL-1R/RNF182/MFN2 signaling pathway in renal fibrosis and the therapeutic mechanism of rhIL-1Ra
IL‑1 receptor antagonism attenuates renal fibrosis via RNF182‑driven MFN2 destabilization and mitochondrial dysfunction. Bo Yang, et al. Cell Death Discov. 2026;12(NA). PMC12848067, F8

In the context of kidney injury, pro-inflammatory stimuli upregulate the expression of the Interleukin-1 Receptor (IL-1R) and its downstream effector, TGF-β1, in renal tubular epithelial cells. This leads to increased expression of the E3 ubiquitin ligase RNF182. RNF182, in turn, forms a complex with the mitochondrial fusion protein Mitofusin 2 (MFN2), targeting it for ubiquitination and subsequent proteasomal degradation. The depletion of MFN2 results in mitochondrial dysfunction, characterized by excessive reactive oxygen species (ROS) production and reduced ATP synthesis, which drives the progression of renal fibrosis. Therapeutic administration of recombinant human IL-1 receptor antagonist (rhIL-1Ra) blocks IL-1R signaling. This intervention suppresses the downstream upregulation of RNF182, thereby reducing MFN2 ubiquitination and degradation. The stabilization of MFN2 protein preserves mitochondrial function, mitigates oxidative stress, and restores cellular energy production, ultimately exerting a potent anti-fibrotic effect and protecting kidney tissue
